Organism: Homo sapiens
Location: Late endosome membrane; Multi-pass membrane protein; Multi-pass membrane protein; Early endosome membrane
General function: Involved in ion channel activity
Specific function: Proton-coupled chloride transporter. Functions as antiport system and exchanges chloride ions against protons.
Domains: CBS (PF00571), Voltage_CLC (PF00654)

Associated metabolites:
Chloride ion

Gene Ontology:
Cellular component: integral to membrane; late endosome membrane; early endosome membrane
Component: membrane; cell part
Function: transmembrane transporter activity; transporter activity; chloride channel activity; substrate-specific transmembrane transporter activity; ion transmembrane transporter activity; ion channel activity; anion channel activity; voltage-gated chloride channel activity
Molecular function: ATP binding; antiporter activity; voltage-gated chloride channel activity
Process: transmembrane transport; inorganic anion transport; anion transport; ion transport; transport; establishment of localization; chloride transport

References:
PMID 8069296, PMID 10564087, PMID 18063579

Protein: H(+)/Cl(-) exchange transporter 4 (gene CLCN4, UniProt P51793, HMDBP08186, locus Xp22.3); also called Chloride channel protein 4, Chloride transporter ClC-4, ClC-4